ALOX15B: pathway-derived functional interactions
Reactome functional interaction network. Organism: Homo sapiens.

- ALOX15B is acted on by [expression control] MEF2A, MEF2C, NFKB1, RAD21.